D-selenomethionine (cpd46865) in ModelSEED biochemistry

formula C5H11NO2Se, charge 0, mass 195.099; SMILES C[Se]CC[C@@H]([NH3+])C(=O)[O-]; InChIKey RJFAYQIBOAGBLC-SCSAIBSYSA-N

MetaCyc CPD-21777

Formed in:
- H2O [inside] + ATP [inside] + D-selenomethionine [outside] => ADP [inside] + Phosphate [inside] + H+ [inside] + D-selenomethionine [inside] (rxn59350)